Dimethylallyl diphosphate biosynthesis in Yersinia pestis

Class: Isoprenoid biosynthesis

Sub-pathway: dimethylallyl diphosphate from (2E)-4-hydroxy-3-methylbutenyl diphosphate
Step 1 of 1: 4-hydroxy-3-methylbut-2-enyl diphosphate reductase, gene ispH (YPO0477), UniProt P58680, EC 1.17.7.4
  isopentenyl diphosphate + 2 oxidized [2Fe-2S]-[ferredoxin] + H2O = (2E)-4-hydroxy-3-methylbut-2-enyl diphosphate + 2 reduced [2Fe-2S]-[ferredoxin] + 2 H(+) [RHEA:24488]
  dimethylallyl diphosphate + 2 oxidized [2Fe-2S]-[ferredoxin] + H2O = (2E)-4-hydroxy-3-methylbut-2-enyl diphosphate + 2 reduced [2Fe-2S]-[ferredoxin] + 2 H(+) [RHEA:24825]
  Cofactors: [4Fe-4S] cluster
  Function: Catalyzes the conversion of 1-hydroxy-2-methyl-2-(E)-butenyl 4-diphosphate (HMBPP) into a mixture of isopentenyl diphosphate (IPP) and dimethylallyl diphosphate (DMAPP). Acts in the terminal step of the DOXP/MEP pathway for isoprenoid precursor biosynthesis.
  Evidence for the pathway: by sequence model
